Organism: Neisseria gonorrhoeae FA 1090
Source: CollecTF

Activated targets (16):
- NGO0076: site TGCAAATCAATGCCG at NC_002946.2:80215-80229, DNAse footprinting, EMSA, Motif-discovery, qRT-PCR [RNA], PMID 22287521
- NGO0233: site TTCAGTATAATACGG at NC_002946.2:234985-234999, DNAse footprinting, EMSA, Motif-discovery, qRT-PCR [RNA], PMID 22287521
- NGO0199: site AAATAATCAATTCCC at NC_002946.2:201743-201757, DNAse footprinting, EMSA, Motif-discovery, qRT-PCR [RNA], PMID 22287521
- NGO0711: site TGAAATTATTTATCA at NC_002946.2:710343-710357, DNAse footprinting, EMSA, Motif-discovery, qRT-PCR [RNA], PMID 22287521
- NGO0904: site TGATAATTATTATCG at NC_002946.2:884289-884303, DNAse footprinting, EMSA, Motif-discovery, qRT-PCR [RNA], PMID 22287521
- NGO1205: site CTCTGAGTATTCTCA at NC_002946.2:1151337-1151351, DNAse footprinting, EMSA, Motif-discovery, qRT-PCR [RNA], PMID 22287521
- NGO1282: site TGATGCGCGCTCCAA at NC_002946.2:1235243-1235257, DNAse footprinting, EMSA, Motif-discovery, qRT-PCR [RNA], PMID 22287521
- NGO1751: site TAAGAATCGTTATCA at NC_002946.2:1712428-1712442, DNAse footprinting, EMSA, Motif-discovery, qRT-PCR [RNA], PMID 22287521
- NGO1317: site GGCAGATATGTTACC at NC_002946.2:1274918-1274932, DNAse footprinting, EMSA, Motif-discovery, qRT-PCR [RNA], PMID 22287521
- NGO0794: site TTATTTTGATAATTG at NC_002946.2:784552-784566, DNAse footprinting, EMSA, Motif-discovery, qRT-PCR [RNA], PMID 22287521
- NGO1275: site TGATAGTTATTATCA at NC_002946.2:1228481-1228495, DNAse footprinting, EMSA, Motif-discovery, qRT-PCR [RNA], PMID 22287521
- NGO2116: site TGATAAAGGTTATCA at NC_002946.2:2102758-2102772, DNAse footprinting, EMSA, Motif-discovery, qRT-PCR [RNA], PMID 22287521
- NGO1207: site CAATATCGGTTTTCC at NC_002946.2:1154981-1154995, DNAse footprinting, EMSA, Motif-discovery, qRT-PCR [RNA], PMID 22287521
- NGO1851: site TAAGTATTGTTTACA at NC_002946.2:1823727-1823741, DNAse footprinting, EMSA, Motif-discovery, qRT-PCR [RNA], PMID 22287521
- NGO0436: site TACACTAAGTATCTTATTT at NC_002946.2:429355-429373, DNA-array expression analysis, Interferometric Reflectance Imaging Sensor, PSSM site search, qRT-PCR [RNA], PMID 24811061
- NGO1738: site CCATACAACTATATTTTTT at NC_002946.2:1698396-1698414, DNA-array expression analysis, Interferometric Reflectance Imaging Sensor, PSSM site search, qRT-PCR [RNA], PMID 24811061

Repressed targets (3):
- NGO0155: site TATTATATAAATTTTTAGC at NC_002946.2:162704-162722, DNA-array expression analysis, Interferometric Reflectance Imaging Sensor, PSSM site search, qRT-PCR [RNA], PMID 24811061
- NGO0641: site TATAATAAAATCAATTCTT at NC_002946.2:632417-632435, DNA-array expression analysis, Interferometric Reflectance Imaging Sensor, PSSM site search, qRT-PCR [RNA], PMID 24811061
- NGO1957: site TAAAAGAAAACTCATTCTC at NC_002946.2:1933745-1933763, DNA-array expression analysis, Interferometric Reflectance Imaging Sensor, PSSM site search, qRT-PCR [RNA], PMID 24811061

Regulon: Fur regulon
Regulator gene: Q5F5Y9
